hsa-miR-379-5p
Homo sapiens, DIANA-TarBase

Experimentally supported targets (56):
- ADM (adrenomedullin)
- AGO2 (argonaute RISC catalytic component 2)
- ANPEP (alanyl aminopeptidase, membrane)
- AP3M1 (adaptor related protein complex 3 subunit mu 1)
- BAZ2B (bromodomain adjacent to zinc finger domain 2B)
- BCL6 (BCL6 transcription repressor)
- CAD (carbamoyl-phosphate synthetase 2, aspartate transcarbamylase, and dihydroorotase)
- CASP3 (caspase 3)
- CCNA2 (cyclin A2)
- COA1 (cytochrome c oxidase assembly factor 1)
- COL5A1 (collagen type V alpha 1 chain)
- COPA (coat protein complex I subunit alpha)
- COPS2 (COP9 signalosome subunit 2)
- CREBBP (CREB binding lysine acetyltransferase)
- DDX39B (DExD-box helicase 39B)
- DHX32 (DEAH-box helicase 32 (putative))
- EIF4G1 (eukaryotic translation initiation factor 4 gamma 1)
- GAK (cyclin G associated kinase)
- GALNT11 (polypeptide N-acetylgalactosaminyltransferase 11)
- GCN1 (GCN1 activator of EIF2AK4)
- GDI1 (GDP dissociation inhibitor 1)
- GHITM (growth hormone inducible transmembrane protein)
- GPATCH3 (G-patch domain containing 3)
- H3C2 (H3 clustered histone 2)
- H3C3 (H3 clustered histone 3)
- HECTD4 (HECT domain E3 ubiquitin protein ligase 4)
- HSPA8 (heat shock protein family A (Hsp70) member 8)
- HUWE1 (HECT, UBA and WWE domain containing E3 ubiquitin protein ligase 1)
- ITGA5 (integrin subunit alpha 5)
- KDM4A (lysine demethylase 4A)
- KIF20A (kinesin family member 20A)
- KIFBP (kinesin family binding protein)
- LMO4 (LIM domain only 4)
- MCL1 (MCL1 apoptosis regulator, BCL2 family member)
- MGST1 (microsomal glutathione S-transferase 1)
- MME (membrane metalloendopeptidase)
- MNT (MAX network transcriptional repressor)
- NFAT5 (nuclear factor of activated T cells 5)
- PDIA6 (protein disulfide isomerase family A member 6)
- POLR2A (RNA polymerase II subunit A)
- POU2F1 (POU class 2 homeobox 1)
- PRPF40A (pre-mRNA processing factor 40A)
- RAPH1 (Ras association (RalGDS/AF-6) and pleckstrin homology domains 1)
- RIF1 (replication timing regulatory factor 1)
- SDE2 (spliceosome associated SDE2)
- SEC61A1 (SEC61 translocon subunit alpha 1)
- SHKBP1 (SH3KBP1 binding protein 1)
- SIN3A (SIN3 transcription regulator family member A)
- SLC20A1 (solute carrier family 20 member 1)
- TAOK1 (TAO kinase 1)
- TFPI2 (tissue factor pathway inhibitor 2)
- TMEM165 (transmembrane protein 165)
- TPM3 (tropomyosin 3)
- UBE2L6 (ubiquitin conjugating enzyme E2 L6)
- WNK1 (WNK lysine deficient protein kinase 1)
- ZFHX4 (zinc finger homeobox 4)
